Reaction: 3-Oxopimeloyl-CoA + CoA <=> Glutaryl-CoA + Acetyl-CoA
KEGG reaction R05586

Equation
3-Oxopimeloyl-CoA + CoA <=> Glutaryl-CoA + Acetyl-CoA

Compounds
CoA (C00010, C21H36N7O16P3S)
Acetyl-CoA (C00024, C23H38N7O17P3S)
Glutaryl-CoA (C00527, C26H42N7O19P3S)
3-Oxopimeloyl-CoA (C06715, C28H44N7O20P3S)

Substrate-product pairs
CoA / Glutaryl-CoA (RC00004)
Acetyl-CoA / 3-Oxopimeloyl-CoA (RC00326)
Glutaryl-CoA / 3-Oxopimeloyl-CoA (RC02728)

Pathways
Benzoate degradation (map00362)
Metabolic pathways (map01100)
Microbial metabolism in diverse environments (map01120)

Enzymes
acetyl-CoA C-acyltransferase (EC 2.3.1.16)

Orthologs
acetyl-CoA acyltransferase (fadA, fadI, K00632): E. coli fadI, fadA
